Isoprostanes
Mus musculus, Comparative Toxicogenomics Database, MeSH D028421

Interactions in context:
- SOD1 protein results in decreased abundance of Isoprostanes (PMID 16377630)
- TTPA affects the abundance of Isoprostanes (PMID 11095717)
